Relations of Homo sapiens HECTD2-AS1 in Comparative Toxicogenomics Database, through Pathway Commons

HECTD2-AS1 is affected by N,N-diethyl-m-toluamide [PMID 28991164]; aflatoxin B1 [PMID 30157460]; benzo[a]pyrene [PMID 30157460]; benzo[e]pyrene [PMID 30157460]; cisplatin [PMID 27392435]; fipronil [PMID 28991164]; methapyrilene [PMID 30157460]; valproic acid [PMID 29154799].